Kaolin
Rattus norvegicus, Comparative Toxicogenomics Database, MeSH D007616

Effects on cell and tissue processes:
- 1,3-dimethoxy-5-methyl-2-(3-methyl-6-(1-methylethenyl)-2-cyclohexen-1-yl)benzene inhibits the reaction [O-1602 compound inhibits the reaction [[Carrageenan co-treated with Kaolin] results in increased sensory perception of pain]], in Knee Joint (PMID 21683763)
- [Carrageenan co-treated with Kaolin] results in increased sensory perception of pain, in Knee Joint (PMID 21683763)
- O-1602 compound inhibits the reaction [[Carrageenan co-treated with Kaolin] results in increased sensory perception of pain], in Knee Joint (PMID 21683763)
